# NagC regulon

Organism: Vibrio cholerae O1 biovar eltor str. N16961
Source: RegPrecise 3
Regulator type: Transcription factor
Regulation mode: repressor (activator)
Size: 27 genes in 20 operons
Method: comparative genomics reconstruction; positions are relative to the first gene's start codon

Regulated operons:
Operon tfoX1
  Site: CTTATTTCTCTTCGTAAACTATC at -135 (score 4.7)
  tfoX1 (VC1153): DNA transformation protein TfoX1 (Sxy)
Operon gapA-aldE
  Site: GTTATCTTTAATCAGAAATTAAG at -39 (score 4.7)
  gapA (VC2000): NAD-dependent glyceraldehyde-3-phosphate dehydrogenase (EC 1.2.1.12)
  aldE (VC2001): Aldose 1-epimerase
Operon grcA
  Site: TATTTTTTATTATTTAAAATAAA at -215 (score 5.3)
  grcA (VC2361): autonomous glycyl radical cofactor GrcA
Operon aldC-budB-VC1591
  Site: TATATTTTCTATATCAAAATAAA at -98 (score 5.2)
  aldC (VC1589): Alpha-acetolactate decarboxylase (EC 4.1.1.5)
  budB (VC1590): Acetolactate synthase, catabolic (EC 2.2.1.6)
  VC1591: Oxidoreductase, short-chain dehydrogenase/reductase family
Operon chiD
  Site: TTTTATTTATGATCAAAAATAAA at -357 (score 5.2)
  chiD (VC1073): Chitodextrinase precursor (EC 3.2.1.14)
Operon hex
  Site: TTAATTTTGCGCTTAGAAAAAAG at -130 (score 5)
  hex (VC2217): Beta-hexosaminidase (EC 3.2.1.52)
Operon nagE1
  Sites: GTTTTTTTACATCATAAAATAAG at -200 (score 5.6); TTTAATTTGCGGAGCAAAATTAA at -106 (score 5)
  nagE1 (VC0995): PTS system, N-acetylglucosamine-specific IIB component (EC 2.7.1.69) / PTS system, N-acetylglucosamine-specific IIC component (EC 2.7.1.69)
Operon ptsG
  Sites: GTAATTTTGTTACTAAAAATAAC at -248 (score 5.1); TTTTATTTACCCAGTAAAATTAA at -214 (score 4.6)
  ptsG (VC2013): PTS system, glucose-specific IIB component (EC 2.7.1.69) / PTS system, glucose-specific IIC component (EC 2.7.1.69)
Operon pyrG-eno
  Site: TTTGATTTGAAGCAAAAAATAAA at -131 (score 5.1)
  pyrG (VC2448): CTP synthase (EC 6.3.4.2)
  eno (VC2447): Enolase (EC 4.2.1.11)
Operon nagA-nagC
  Site: CTTATTTTATGATGTAAAAAAAC at -291 (score 5.6)
  nagA (VC0994): N-acetylglucosamine-6-phosphate deacetylase (EC 3.5.1.25)
  nagC (VC0993): N-acetylglucosamine-6P-responsive transcriptional repressor NagC, ROK family
Operon mcp
  Sites: TTTATTTCGAGGCAAAAATTTAA at -144 (score 4.9); CTTACTTCGTATCAATAAATAAG at -102 (score 4.7)
  mcp (VC0449): N-acetylglucosamine regulated methyl-accepting chemotaxis protein
Operon cbp
  Site: GTTATTTAACTCTAAAAAATAAG at -319 (score 5.1)
  cbp (VCA0811): Chitin binding protein
Operon tfoX
  Site: ATTAATTTTTATCAGGAAAAATG at -223 (score 4.9)
  tfoX (VC1722): DNA transformation protein TfoX
Operon chi
  Site: CTTATTTTTCACTATTAAATTAG at -58 (score 5.1)
  chi (VC0769): Chitinase (EC 3.2.1.14)
Operon chiD
  Sites: CTTTTTTTATGGTGAAAAATTTA at -227 (score 5.1); TTTATTTAATGGTTGAAATAATA at -42 (score 4.5)
  chiD (VCA0700): Chitodextrinase precursor (EC 3.2.1.14)
Operon alsR
  Site: TTTATTTTGATATAGAAAATATA at -30 (score 5.2)
  alsR (VC1588): Transcriptional regulator of alpha-acetolactate operon alsR
Operon ptsH-ptsI-crr
  Site: TTTATTTTTAGCTTCAAAATAAA at -207 (score 5.5)
  ptsH (VC0966): Phosphocarrier protein of PTS system
  ptsI (VC0965): Phosphoenolpyruvate-protein phosphotransferase of PTS system (EC 2.7.3.9)
  crr (VC0964): PTS system, glucose-specific IIA component (EC 2.7.1.69)
Operon chiP
  Site: TATTTTTTTAGATAAAAATTAAG at -197 (score 5.4)
  chiP (VC0972): Outer membrane chitoporin
Operon chiA
  Site: ATTTTTTTTCGCAAACAAAAAAG at -120 (score 4.8)
  chiA (VCA0027): Chitinase (EC 3.2.1.14)
Operon nagB
  Site: CTTATTTTATAATGCAAATTAAC at -109 (score 5.6)
  nagB (VCA1025): Glucosamine-6-phosphate deaminase (EC 3.5.99.6)

Biological process: N-acetylglucosamine utilization
Effector: N-acetylglucosamine-6-phosphate
Regulator family: ROK
Regulator locus tag: VC0993
Regulog: NagC - Vibrionales
